Pathway: L-arginine biosynthesis
Organism: Syntrophobacter fumaroxidans (strain DSM 10017 / MPOB)

Class: Amino-acid biosynthesis

Sub-pathway: L-arginine from L-ornithine and carbamoyl phosphate
Step 2 of 3: Argininosuccinate synthase, gene argG (Sfum_0061), UniProt A0LEB2, EC 6.3.4.5
  L-citrulline + L-aspartate + ATP = 2-(N(omega)-L-arginino)succinate + AMP + diphosphate + H(+) [RHEA:10932]
  Location: Cytoplasm
  Evidence for the pathway: by sequence model
Step 3 of 3: Argininosuccinate lyase, gene argH (Sfum_0060), UniProt A0LEB1, EC 4.3.2.1
  2-(N(omega)-L-arginino)succinate = fumarate + L-arginine [RHEA:24020]
  Location: Cytoplasm
  Evidence for the pathway: by sequence model

Sub-pathway: N(2)-acetyl-L-ornithine from L-glutamate
Step 2 of 4: Acetylglutamate kinase, gene argB (Sfum_0064), UniProt A0LEB5, EC 2.7.2.8
  N-acetyl-L-glutamate + ATP = N-acetyl-L-glutamyl 5-phosphate + ADP [RHEA:14629]
  Location: Cytoplasm
  Evidence for the pathway: by sequence model
Step 3 of 4: N-acetyl-gamma-glutamyl-phosphate reductase, gene argC (Sfum_1667), UniProt A0LIV2, EC 1.2.1.38
  N-acetyl-L-glutamate 5-semialdehyde + phosphate + NADP(+) = N-acetyl-L-glutamyl 5-phosphate + NADPH + H(+) [RHEA:21588]
  Location: Cytoplasm
  Function: Catalyzes the NADPH-dependent reduction of N-acetyl-5-glutamyl phosphate to yield N-acetyl-L-glutamate 5-semialdehyde.
  Evidence for the pathway: by sequence model
